Reaction class: C1b-C1c:*-O2a:C1b+C2b-C1b+C2b
KEGG reaction class RC01716 (atom-type changes at the reaction centre, the different atoms and the matched atoms)

[Substrate-product pairs]
  Linoleate / 8(R)-HPODE

[Reactions]
  Linoleate + Oxygen <=> 8(R)-HPODE (R07061)

[Pathways]
  Linoleic acid metabolism (rn00591)

[Orthologs]
  linoleate 8R-lipoxygenase / 9,12-octadecadienoate 8-hydroperoxide 8R-isomerase [EC:1.13.11.60 5.4.4.5] (K17863)
  linoleate 8R-lipoxygenase / 9,12-octadecadienoate 8-hydroperoxide 8S-isomerase [EC:1.13.11.60 5.4.4.6] (K17864)
